One subsystem of OptFlux repository model iCyh755, a genome-scale metabolic model of an organism that the file does not name: 4 reactions and 4 genes.
The model file names no subsystems; reactions are grouped by the subsystem or pathway that their identifiers have in BiGG, VMH, KEGG or MetaCyc, so a group may be only a fragment of its pathway.

1. UDP-2,3-bis(3-hydroxytetradecanoyl)-beta-D-glucosamine:2,3-bis-(3-, EC 2.4.1.182
   UDP-2,3-bis(3-hydroxytetradecanoyl)glucosamine + Lipid X -> H+ + UDP + Lipid A disaccharide  (cytosol)
   Genes: Cyan8802_1682

2. (R)-3-Hydroxytetradecanoly-[acyl-carrier-protein]:UDP-N-acetyl-, EC 2.3.1.129
   UDP-N-acetylglucosamine + HMA -> ACP + UDP-3-O-(beta-hydroxymyristoyl)-N-acetylglucosamine  (cytosol)
   Genes: Cyan8802_1683

3. UDP-3-O-acetylglucosamine deacetylase, EC 3.5.1.-
   H2O + UDP-3-O-(beta-hydroxymyristoyl)-N-acetylglucosamine -> Acetate + UDP-3-O-(beta-hydroxymyristoyl)-D-glucosamine  (cytosol)
   Genes: Cyan8802_0360

4. sedoheptulose 7-phosphate isomerase, EC 5.-.-.-
   Sedoheptulose7-phosphate <-> D-Glycero-D-manno-heptose7-phosphate  (cytosol)
   Genes: Cyan8802_2370

Subsystem: Lipopolysaccharide biosynthesis